Organism: Homo sapiens
Source: DisGeNet, disease

Members (6):
EPOR, GH1, HBA2, HBB, JAK2, SLC30A10

Category: Erythrocytosis